# NanR regulon

Organism: Streptococcus uberis 0140J
Source: RegPrecise 3
Regulator type: Transcription factor
Regulation mode: repressor
Size: 7 genes in 1 operons
Method: comparative genomics reconstruction; positions are relative to the first gene's start codon

Regulated operons:
Operon nanE-nanV-nanW-nanU-yjgK-nanA-nanK
  Sites: TCTGAAAATAGTTTCAGA at -147 (score 6); TTTGAAAGTATTATCTAA at -108 (score 5.1)
  nanE (SUB1658): N-acetylmannosamine-6-phosphate 2-epimerase (EC 5.1.3.9)
  nanV (SUB1657): Predicted N-acetylneuraminate ABC transporter, permease protein 1
  nanW (SUB1656): Predicted N-acetylneuraminate ABC transporter, permease protein 2
  nanU (SUB1655): Predicted N-acetylneuraminate ABC transporter, substrat-binding protein
  yjgK (SUB1654): Conserved hypothetical protein
  nanA (SUB1653): N-acetylneuraminate lyase (EC 4.1.3.3)
  nanK (SUB1652): N-acetylmannosamine kinase (EC 2.7.1.60)

Biological process: Sialic acid utilization
Effector: N-acetylneuraminic acid
Regulator family: RpiR
Regulator locus tag: SUB1650
Regulog: NanR - Streptococcaceae
